1-chlorobutane + H2O = butan-1-ol + chloride + H(+)
Rhea reaction RHEA:89471

Left side:
- 1-chlorobutane: CHEBI:747005; formula C4H9Cl, charge 0
- H2O [water]: CHEBI:15377; formula H2O, charge 0; SMILES O
Right side:
- butan-1-ol: CHEBI:28885; formula C4H10O, charge 0; SMILES CCCCO
- chloride: CHEBI:17996; formula Cl, charge -1; SMILES [Cl-]
- H(+) [hydron]: CHEBI:15378; formula H, charge 1; SMILES [H+]
Status: approved, chemically balanced.
Specific form of: 1-haloalkane + H2O = a halide anion + a primary alcohol + H(+) (RHEA:19081)

Literature: PMID:4019411
